Ortholog: potassium intermediate/small conductance calcium-activated channel subfamily N member 2
KEGG ortholog K04943
Symbol: KCNN2, KCA2.2

[Pathways]
  Serotonergic synapse (map04726)
  Insulin secretion (map04911)
  GnRH secretion (map04929)
  Bile secretion (map04976)

[Diseases]
  Primary dystonia (H00831)
  Neurodevelopmental disorder with movement abnormalities or hypotonia (H02397)

[Functional classification]
  KEGG Orthology (KO) > Brite Hierarchies > Protein families: signaling and cellular processes > Ion channels
  Ion channels > Voltage-gated cation channels > Potassium channel, calcium- and sodium-activated (KCa/KNa)

[Genes in model organisms]
  Homo sapiens (human): KCNN2
  Mus musculus (house mouse): Kcnn2
  Rattus norvegicus (rat): Kcnn2
  Danio rerio (zebrafish): kcnn2

[Cross-references]
  GO: 0016286
  TC: 1.A.1.16.1 1.A.1.16.5

[References]
  Ohtsuki G et al. SK2 channel modulation contributes to compartment-specific dendritic plasticity in cerebellar Purkinje cells. Neuron 75:108-20 (2012) doi:10.1016/j.neuron.2012.05.025
  Desai R et al. Ca2+-activated K+ channels in human leukemic Jurkat T cells. Molecular cloning, biochemical and functional characterization. J Biol Chem 275:39954-63 (2000) doi:10.1074/jbc.M001562200
